# yvdQ

Organism: Bacillus subtilis 168
Source: DBTBS 4.1

Genes
Genes Synonyms Direction Genome position Function COG ID
yvdQ
- 3542179..3542691

x1284-BAC  

Operon evidence: Genome analysis; downstream genes are on the opposite strand
Reference: Wang S, et al. (2006)

Promoters

Binding factor Regulation Location Absolute position Binding seq.(cis-element) Experimental evidence
SigG Promoter -39:+34 3542689..3542761 GAAACATAAATGTTCCTCCGCTTGGGCACGTTATGAAATGTGCAATATTGAATATGGGAGGAGAATGAGCATG Wang S, et al. (2006): AR, Race-PCR

Terminator

Terminator sequence Absolute position Position from stop codon Free energy [kcal/mol] Downstream of
CGAATCCAACAGTCATCACAATGATCGGCCATTTTTTTCTTGTTCC
           >>>>>>>   <<<<<<<<
3541912..3541929
250..267
-5.5
yvdQ
